Organism: Mus musculus
Source: miRTarBase
Content: experimentally tested microRNA to target interactions; genes are those of the organism named

Weak evidence from HITS-CLIP聽, PMID 24038734 (2):
Mapk8ip2, Slc35e2

microRNA: hsa-miR-4284
